Reactions of EC class 2.5.1 outside named pathways (BKMS-react) (part 1 of 2)

- lycopaoctaene synthase (EC 2.5.1.148); squalene synthase (EC 2.5.1.21): 2 (2E,6E)-farnesyl diphosphate + NADPH + H+ = squalene + 2 diphosphate + NADP+
   note: two-step reaction (see R00702+R02872); natural substrates
   ids: KEGG R06223; MetaCyc RXN-13162; SABIO-RK 5806; BRENDA BR44279
- squalene synthase (EC 2.5.1.21): 2 (2E,6E)-farnesyl diphosphate + NADH + H+ = squalene + 2 diphosphate + NAD+
   note: natural substrates
   ids: MetaCyc RXN-13162_WOP; BRENDA BR44279_WOP
- aspulvinone dimethylallyltransferase (EC 2.5.1.35): 2 dimethylallyl diphosphate + aspulvinone E = 2 diphosphate + aspulvinone H
   note: two-step reaction; natural substrates
   ids: KEGG R03799; MetaCyc ASPULVINONE-DIMETHYLALLYLTRANSFERASE-RXN; BRENDA BR47406
- deoxyhypusine synthase (EC 2.5.1.46): [eIF5A-precursor]-lysine + spermidine = [eIF5A-precursor]-deoxyhypusine + propane-1,3-diamine
   note: multi-step reaction (see R07477+R07479+R07480+R07478); natural substrates, multi-step reaction
   ids: KEGG R05329; MetaCyc 2.5.1.46-RXN; SABIO-RK 4937; BRENDA BR47509
- tRNA-uridine aminocarboxypropyltransferase (EC 2.5.1.25): S-Adenosyl-L-methionine + tRNA uridine <=> 5'-Methylthioadenosine + 3-[(3S)-3-Amino-3-carboxypropyl]-uridine in tRNA
   note: natural substrates, nucleotide
   ids: KEGG R03019; MetaCyc RXN-21179; BRENDA BR47544
- nerylneryl diphosphate synthase (EC 2.5.1.142); rubber cis-polyprenylcistransferase (EC 2.5.1.20); dimethylallylcistransferase (EC 2.5.1.28); (2Z,6E)-farnesyl diphosphate synthase (EC 2.5.1.68); (2Z,6Z)-farnesyl diphosphate synthase (EC 2.5.1.92): poly-cis-polyprenyl diphosphate + isopentenyl diphosphate = diphosphate + a poly-cis-polyprenyl diphosphate longer by one C5 unit
   note: see R03917; This enzyme, originally characterized from wild tomato, makes two sequential additions of |FRAME: DELTA3-ISOPENTENYL-PP| to |FRAME: CPD-4211| in cis configuration, forming |FRAME: CPD-11293|. The intermediate, |FRAME: CPD-461|, can also be used as a substrate for a single addition. In wild tomato it is involved in the biosynthesis of several sesquiterpenes. cf. |FRAME: 2.5.1.68-RXN "EC 2.5.1.68 ((2Z,6E)-farnesyl diphosphate synthase)"| and |FRAME: FPPSYN-RXN "EC 2.5.1.10 ((2E,6E)-farnesyl diphosphate synthase"|.; natural substrates
   ids: KEGG R08400; MetaCyc RXN-11973; BRENDA BR47564
- lavandulyl diphosphate synthase (EC 2.5.1.69): 2 dimethylallyl diphosphate = diphosphate + lavandulyl diphosphate
   note: natural substrates
   ids: KEGG R08950; MetaCyc 2.5.1.69-RXN; BRENDA BR48806
- norspermine synthase (EC 2.5.1.126); caldopentamine synthase (EC 2.5.1.127); sym-norspermidine synthase (EC 2.5.1.23); thermospermine synthase (EC 2.5.1.79): S-adenosyl 3-(methylsulfanyl)propylamine + spermidine = S-methyl-5'-thioadenosine + thermospermine + H+
   note: natural substrates
   ids: MetaCyc RXN-11190; BRENDA BR48988
- 4-O-dimethylallyl-L-tyrosine synthase (EC 2.5.1.122); 7-dimethylallyltryptophan synthase (EC 2.5.1.80): dimethylallyl diphosphate + L-tryptophan = diphosphate + 7-(3-methylbut-2-enyl)-L-tryptophan
   note: natural substrates
   ids: MetaCyc RXN-11191; BRENDA BR48989
- 4,4'-diapophytoene synthase (EC 2.5.1.96): 2 (2E,6E)-farnesyl diphosphate = 15-cis-4,4'-diapophytoene + 2 diphosphate
   note: two-step reaction (R00702+R09793); natural substrates
   ids: KEGG R07652; MetaCyc RXN-12321; BRENDA BR49807
- adenosine tuberculosinyltransferase (EC 2.5.1.153): tuberculosinyl diphosphate + H2O = (13S)-isotuberculosinol + diphosphate
   note: natural substrates
   ids: MetaCyc RXN-12814; BRENDA BR49836
- 15-cis-phytoene synthase (EC 2.5.1.32): 2 geranylgeranyl diphosphate = 15-cis-phytoene + 2 diphosphate
   note: multistep reaction (see R02065+R07270); natural substrates
   ids: KEGG R07916; MetaCyc RXN-13323; SABIO-RK 13051; BRENDA BR50297
- 5,10-dihydrophenazine-1-carboxylate 9-dimethylallyltransferase (EC 2.5.1.121): dimethylallyl diphosphate + 5,10-dihydrophenazine-1-carboxylate = diphosphate + 9-(dimethylallyl)-5,10-dihydrophenazine-1-carboxylate
   note: natural substrates
   ids: MetaCyc RXN-15417; BRENDA BR50879
- 4-O-dimethylallyl-L-tyrosine synthase (EC 2.5.1.122): dimethylallyl diphosphate + L-tyrosine = diphosphate + 4-O-dimethylallyl-L-tyrosine
   note: natural substrates
   ids: MetaCyc RXN-15419; BRENDA BR50880
- 6-linalyl-2-O,3-dimethylflaviolin synthase (EC 2.5.1.124): geranyl diphosphate + 2-O,3-dimethylflaviolin = diphosphate + 6-linalyl-2-O,3-dimethylflaviolin
   note: natural substrates
   ids: MetaCyc RXN-15422; BRENDA BR50881
- 7-geranyloxy-5-hydroxy-2-methoxy-3-methylnaphthalene-1,4-dione synthase (EC 2.5.1.125): geranyl diphosphate + 2-O,3-dimethylflaviolin = diphosphate + 7-O-geranyl-2-O,3-dimethylflaviolin
   note: natural substrates
   ids: MetaCyc RXN-15425; BRENDA BR50882
- beta-(isoxazolin-5-on-4-yl)-L-alanine synthase (EC 2.5.1.119): O-acetyl-L-serine + isoxazolin-5-one = 3-(5-oxoisoxazolin-4-yl)-L-alanine + acetate
   note: natural substrates
   ids: MetaCyc RXN-15247; BRENDA BR50962
- flaviolin linalyltransferase (EC 2.5.1.123); 7-geranyloxy-5-hydroxy-2-methoxy-3-methylnaphthalene-1,4-dione synthase (EC 2.5.1.125): geranyl diphosphate + flaviolin = 3-linalylflaviolin + diphosphate
   note: natural substrates
   ids: MetaCyc RXN-15421; BRENDA BR51045,BS426430
- N4-bis(aminopropyl)spermidine synthase (EC 2.5.1.128): 2 S-adenosyl 3-(methylsulfanyl)propylamine + spermidine = 2 S-methyl-5'-thioadenosine + N4-bis(aminopropyl)spermidine
   note: natural substrates
   ids: MetaCyc RXN-15866; BRENDA BR51123
- 2-acylphloroglucinol 4-prenyltransferase (EC 2.5.1.136): dimethylallyl diphosphate + a 2-acylphloroglucinol = diphosphate + a 2-acyl-4-prenylphloroglucinol
   note: natural substrates, generic
   ids: MetaCyc RXN-18443; BRENDA BR51968
- 2-acyl-4-prenylphloroglucinol 6-prenyltransferase (EC 2.5.1.137): dimethylallyl diphosphate + a 2-acyl-4-prenylphloroglucinol = diphosphate + a 2-acyl-4,6-bisprenylphloroglucinol
   note: natural substrates, generic
   ids: MetaCyc RXN-18444; BRENDA BR51969
- coumarin 8-geranyltransferase (EC 2.5.1.138): geranyl diphosphate + umbelliferone = diphosphate + 8-geranylumbelliferone
   note: natural substrates
   ids: MetaCyc RXN-18495; BRENDA BR51971
- coumarin 8-geranyltransferase (EC 2.5.1.138): geranyl diphosphate + esculetin = diphosphate + 8-geranylesculetin
   note: natural substrates
   ids: MetaCyc RXN-18496; BRENDA BR51972
- nerylneryl diphosphate synthase (EC 2.5.1.142); geranylgeranyl diphosphate synthase (EC 2.5.1.29): dimethylallyl diphosphate + 3 isopentenyl diphosphate = 3 diphosphate + nerylneryl diphosphate
   note: natural substrates
   ids: MetaCyc RXN-18856; SABIO-RK 13679; BRENDA BR52257
- O-phosphoserine sulfhydrylase (EC 2.5.1.65): 3-phospho-L-serine + thiosulfate = S-sulfo-L-cysteine + phosphate
   note: natural substrates
   ids: MetaCyc RXN-18665; BRENDA BR52420
- lycopaoctaene synthase (EC 2.5.1.148): 2 geranylgeranyl diphosphate + NADPH + H+ = lycopaoctaene + 2 diphosphate + NADP+
   note: natural substrates
   ids: MetaCyc RXN-19160; BRENDA BR52584
- adenosylmethionine cyclotransferase (EC 2.5.1.4): S-adenosyl-L-methionine = S-methyl-5'-thioadenosine + 2-aminobutan-4-olide
   note: natural substrates
   ids: KEGG R00180; MetaCyc ADENOSYLMETHIONINE-CYCLOTRANSFERASE-RXN; BRENDA BR47666,BR53328
-  (EC 2.5.1); L-histidine 2-aminobutanoyltransferase (EC 2.5.1.B47): S-adenosyl-L-methionine + L-histidine = N-[(3S)-3-amino-3-carboxypropyl]-L-histidine + S-methyl-5'-thioadenosine
   note: natural substrates
   ids: MetaCyc RXN-19827; BRENDA BR53498
- cystathionine gamma-synthase (EC 2.5.1.48): O-succinyl-L-homoserine + CH3SH = L-methionine + succinate
   note: natural substrates
   ids: MetaCyc RXN-18602; BRENDA BS354329
- glutathione transferase (EC 2.5.1.18): glutathione + 1-chloro-2,4-dinitrobenzene = S-2,4-dinitrophenylglutathione + HCl
   note: Erythrocyte glutathione (GSH) can be rapidly depleted by incubating the cells with 1-chloro-2,4-dinitrobenzene (CDNB), which forms 2,4-dinitrophenyl-S-glutathione with GSH through the reaction catalyzed by glutathione S-transferase |CITS: [7272504]|. Glutathione S-transferase's role in the degradation of halogenated compounds is the nucleophilic displacement of a halogen substituent |CITS: [7826004]|.; natural substrates
   ids: MetaCyc GST-RXN; SABIO-RK 6622; BRENDA BS354742
- glutathione transferase (EC 2.5.1.18): (+)-2-bromo-3-(4-nitrophenyl)propanoic acid + glutathione = 2-(glutathion-S-yl)-3-(4-nitrophenyl)propanoic acid + HBr
   note: natural substrates
   ids: MetaCyc RXN-19610; BRENDA BS378765
- corrinoid adenosyltransferase (EC 2.5.1.17): cob(I)alamin + ATP + H2O + H+ = adenosylcobalamin + diphosphate + phosphate
   note: natural substrates
   ids: MetaCyc RXN-19333; BRENDA BS386412
-  (EC 2.5.1); geranylfarnesyl diphosphate synthase (EC 2.5.1.81): dimethylallyl diphosphate + 4 isopentenyl diphosphate = (2E,6E,10E,14E)-geranylfarnesyl diphosphate + 4 diphosphate
   note: natural substrates
   ids: MetaCyc RXN-17084; BRENDA BS409301
-  (EC 2.5.1); heptaprenyl diphosphate synthase (EC 2.5.1.30): geranylgeranyl diphosphate + 3 isopentenyl diphosphate = 3 diphosphate + all-trans-heptaprenyl diphosphate
   note: natural substrates
   ids: MetaCyc RXN-11458; BRENDA BS409498
- rubber cis-polyprenylcistransferase (EC 2.5.1.20); trans,polycis-polyprenyl diphosphate synthase [(2Z,6E)-farnesyl diphosphate specific] (EC 2.5.1.88): neryl diphosphate + n isopentenyl diphosphate = n diphosphate + poly-cis-polyprenyl diphosphate
   note: natural substrates, generic, polymer
   ids: MetaCyc 2.5.1.20-RXN; BRENDA BS409968
- adenosine tuberculosinyltransferase (EC 2.5.1.153): tuberculosinyl diphosphate + H2O = tuberculosinol + diphosphate
   note: natural substrates
   ids: MetaCyc RXN-9459; BRENDA BS417731
- glutathione transferase (EC 2.5.1.18): monochlorobimane + glutathione = bimane-glutathione + HCl
   note: natural substrates
   ids: MetaCyc RXN-19573; BRENDA BS423867
- umbelliferone 6-dimethylallyltransferase (EC 2.5.1.139): dimethylallyl diphosphate + umbelliferone = diphosphate + osthenol
   note: natural substrates
   ids: MetaCyc RXN-18497; BRENDA BS439503
- glutathione transferase (EC 2.5.1.18): dichloroacetate + glutathione = 2-(glutathion-S-yl)-chloroacetate + HCl
   note: natural substrates
   ids: MetaCyc RXN-19611; BRENDA BS445444
- nerylneryl diphosphate synthase (EC 2.5.1.142): (2Z,6Z)-farnesyl diphosphate + isopentenyl diphosphate = diphosphate + nerylneryl diphosphate
   note: natural substrates
   ids: MetaCyc RXN-21772; BRENDA BS457041
- 4-hydroxyphenylpyruvate 3-dimethylallyltransferase (EC 2.5.1.111);  (EC 2.5.1.M17): dimethylallyl diphosphate + hapalindole U = diphosphate + ambiguine H
   note: natural substrates
   ids: MetaCyc RXN-19277; BRENDA BS457941
- protein farnesyltransferase (EC 2.5.1.58): farnesyl diphosphate + protein-cysteine = S-farnesyl protein + diphosphate
   note: natural substrates
   ids: SABIO-RK 9952; BRENDA BR47471
- N-acylneuraminate-9-phosphate synthase (EC 2.5.1.57): phosphoenolpyruvate + N-acyl-D-mannosamine 6-phosphate + H2O = N-acylneuraminate 9-phosphate + phosphate
   note: multi-step reaction; natural substrates, multi-step reaction
   ids: KEGG R02769; SABIO-RK 2646; BRENDA BR47496
- corrinoid adenosyltransferase (EC 2.5.1.17): 2 ATP + 2 cob(II)yrinic acid a,c-diamide + a reduced flavoprotein = 2 triphosphate + 2 adenosylcob(III)yrinic acid a,c-diamide + an oxidized flavoprotein
   note: natural substrates, generic, protein
   ids: BRENDA BR48626
- corrinoid adenosyltransferase (EC 2.5.1.17): 2 ATP + 2 cob(II)alamin + a reduced flavoprotein = 2 triphosphate + 2 adenosylcob(III)alamin + an oxidized flavoprotein
   note: natural substrates, generic, protein
   ids: BRENDA BR48627
- xanthan ketal pyruvate transferase (EC 2.5.1.95): phosphoenolpyruvate + D-Man-beta-(1->4)-D-GlcA-beta-(1->2)-D-Man-alpha-(1->3)-D-Glc-beta-(1->4)-D-Glc-alpha-1-diphospho-ditrans,octacis-undecaprenol = 4,6-CH3(COO-)C-D-Man-beta-(1->4)-D-GlcA-beta-(1->2)-D-Man-alpha-(1->3)-D-Glc-beta-(1->4)-D-Glc-alpha-1-diphospho-ditrans,octacis-undecaprenol + phosphate
   note: natural substrates
   ids: BRENDA BR49763
- deoxyhypusine synthase (EC 2.5.1.46): dehydrospermidine + [enzyme]-lysine = N-(4-aminobutylidene)-[enzyme]-lysine + propane-1,3-diamine
   note: the second step of multi-step reaction (see R05329, R07477+R07479+R07480+R07478)   following after R07477   subsequently R07480; natural substrates, multi-step reaction
   ids: KEGG R07479; BRENDA BR50492
- deoxyhypusine synthase (EC 2.5.1.46): N-(4-aminobutylidene)-[enzyme]-lysine + [eIF5A-precursor]-lysine = N-(4-aminobutylidene)-[eIF5A-precursor]-lysine + [enzyme]-lysine
   note: the third step of multi-step reaction (see R05329, R07477+R07479+R07480+R07478)   following after R07479   subsequently R07478; natural substrates, multi-step reaction
   ids: KEGG R07480; BRENDA BR50493
- 2-acyl-4-prenylphloroglucinol 6-prenyltransferase (EC 2.5.1.137): dimethylallyl diphosphate + a 2-acyl-4,6-bisprenylphloroglucinol = diphosphate + a 2-acyl-4,6,6-trisprenylcyclohexa-2,4-dien-1-one
   note: natural substrates, generic
   ids: MetaCyc RXN-18451; BRENDA BR51970
- corrinoid adenosyltransferase EutT (EC 2.5.1.154): 2 ATP + 2 cob(II)alamin + a reduced flavoprotein = 2 diphosphate + 2 phosphate + 2 adenosylcob(III)alamin + an oxidized flavoprotein
   note: natural substrates, generic, protein
   ids: BRENDA BR53361
-  (EC 2.5.1); ditrans,polycis-undecaprenyl-diphosphate synthase [(2E,6E)-farnesyl-diphosphate specific] (EC 2.5.1.31): di-trans-poly-cis-decaprenyl diphosphate + isopentenyl diphosphate = diphosphate + di-trans-poly-cis-undecaprenyl diphosphate
   note: natural substrates, generic, polymer
   ids: KEGG R07269; BRENDA BS376677
- trans,polycis-polyprenyl diphosphate synthase [(2Z,6E)-farnesyl diphosphate specific] (EC 2.5.1.88): 2-cis,6-trans-Farnesyl diphosphate + n Isopentenyl diphosphate <=> n Diphosphate + trans,polycis-Polyprenyl diphosphate
   note: natural substrates, generic, polymer
   ids: BRENDA BS407586
- methionine adenosyltransferase (EC 2.5.1.6): ATP + L-selenomethionine + H2O = phosphate + diphosphate + Se-adenosyl-L-selenomethionine
   note: possibly intermediate (triphosphate, see [CPD:C00536]); natural substrates
   ids: KEGG R04771; SABIO-RK 4424; BRENDA BS428336
-  (EC 2.5.1): 2 (1R,6S)-6-Amino-5-oxocyclohex-2-ene-1-carboxylate <=> (1R,6R)-1,4,5,5a,6,9-Hexahydrophenazine-1,6-dicarboxylate + 2 H2O
   note: natural substrates
   ids: MetaCyc RXN-9034
- dimethylallyltranstransferase (EC 2.5.1.1); (2E,6E)-farnesyl diphosphate synthase (EC 2.5.1.10): dimethylallyl diphosphate + 2 isopentenyl diphosphate = (E,E)-farnesyl diphosphate + 2 diphosphate
   note: natural substrates
   ids: SABIO-RK 13298; BRENDA BS355467
- geranylgeranyl diphosphate synthase (EC 2.5.1.29): geranyl diphosphate + 2 isopentenyl diphosphate = geranylgeranyl diphosphate + 2 diphosphate
   note: natural substrates
   ids: SABIO-RK 13678; BRENDA BS355477
- dihydropteroate synthase (EC 2.5.1.15): 2-amino-4-hydroxy-6-hydroxymethyl-7,8-dihydropteridine diphosphate + 4-aminobenzoylglutamate = diphosphate + dihydrofolate
   note: natural substrates
   ids: SABIO-RK 9563; BRENDA BS356230
- glutathione transferase (EC 2.5.1.18): cumene hydroperoxide + 2 GSH = cumene hydroxide + GSSG + H2O
   note: natural substrates
   ids: SABIO-RK 10575; BRENDA BS368753
- glutathione transferase (EC 2.5.1.18): 2-hydroxyethyldisulfide + glutathione = 2-sulfanylethan-1-ol + glutathione disulfide
   note: natural substrates
   ids: MetaCyc RXN0-6256; SABIO-RK 10291
- glutathione transferase (EC 2.5.1.18): bromoacetate + glutathione = H+ + S-(acet-2-yl)-glutathione + bromide
   note: natural substrates
   ids: MetaCyc RXN0-6549; SABIO-RK 14987
- cysteine synthase (EC 2.5.1.47); O-acetylhomoserine aminocarboxypropyltransferase (EC 2.5.1.49): O-Acetyl-L-serine + Thiosulfate + Thioredoxin + H+ <=> L-Cysteine + Sulfite + Thioredoxin disulfide + Acetate
   note: natural substrates
   ids: KEGG R04859
- cystathionine gamma-synthase (EC 2.5.1.48): O-Acetyl-L-homoserine + L-Selenocysteine <=> L-Selenocystathionine + Acetate
   note: natural substrates
   ids: KEGG R04945
-  (EC 2.5.1): all-trans-Octaprenyl diphosphate + Diphosphate <=> all-trans-Heptaprenyl diphosphate + Isopentenyl diphosphate
   note: natural substrates
   ids: KEGG R05611
-  (EC 2.5.1): all-trans-Hexaprenyl diphosphate + Isopentenyl diphosphate <=> all-trans-Heptaprenyl diphosphate + Diphosphate
   note: natural substrates
   ids: KEGG R05612
-  (EC 2.5.1): all-trans-Pentaprenyl diphosphate + Isopentenyl diphosphate <=> all-trans-Hexaprenyl diphosphate + Diphosphate
   note: natural substrates
   ids: KEGG R05613
- all-trans-nonaprenyl diphosphate synthase [geranyl-diphosphate specific] (EC 2.5.1.84); all-trans-nonaprenyl diphosphate synthase [geranylgeranyl-diphosphate specific] (EC 2.5.1.85): all-trans-Octaprenyl diphosphate + Isopentenyl diphosphate <=> Diphosphate + all-trans-Nonaprenyl diphosphate
   note: natural substrates
   ids: KEGG R07267
- glutathione transferase (EC 2.5.1.18): Nitrile + Glutathione <=> Hydrogen cyanide + R-S-Glutathione
   note: glutathione S-transferase; natural substrates
   ids: KEGG R08511
- glutathione transferase (EC 2.5.1.18): Sulfuric monoester + Glutathione <=> Sulfate + R-S-Glutathione
   note: glutathione S-transferase; natural substrates
   ids: KEGG R08512
-  (EC 2.5.1): all-trans-Nonaprenyl diphosphate + Isopentenyl diphosphate <=> all-trans-Decaprenyl diphosphate + Diphosphate
   note: natural substrates
   ids: KEGG R08747
-  (EC 2.5.1): trans,trans,cis-Geranylgeranyl diphosphate + Isopentenyl diphosphate <=> di-trans,poly-cis-Pentaprenyl diphosphate + Diphosphate
   note: natural substrates, generic, polymer
   ids: KEGG R08748
-  (EC 2.5.1): di-trans,poly-cis-Pentaprenyl diphosphate + Isopentenyl diphosphate <=> di-trans,poly-cis-Hexaprenyl diphosphate + Diphosphate
   note: natural substrates, generic, polymer
   ids: KEGG R08749
-  (EC 2.5.1): di-trans,poly-cis-Hexaprenyl diphosphate + Isopentenyl diphosphate <=> di-trans,poly-cis-Heptaprenyl diphosphate + Diphosphate
   note: natural substrates, generic, polymer
   ids: KEGG R08750
-  (EC 2.5.1): di-trans,poly-cis-Heptaprenyl diphosphate + Isopentenyl diphosphate <=> di-trans,poly-cis-Octaprenyl diphosphate + Diphosphate
   note: natural substrates, generic, polymer
   ids: KEGG R08751
-  (EC 2.5.1): di-trans,poly-cis-Octaprenyl diphosphate + Isopentenyl diphosphate <=> di-trans,poly-cis-Nonaprenyl diphosphate + Diphosphate
   note: natural substrates, generic, polymer
   ids: KEGG R08752
-  (EC 2.5.1): di-trans,poly-cis-Nonaprenyl diphosphate + Isopentenyl diphosphate <=> di-trans,poly-cis-Decaprenyl diphosphate + Diphosphate
   note: natural substrates, generic, polymer
   ids: KEGG R08753
- glutathione transferase (EC 2.5.1.18): Aflatoxin B1-exo-8,9-epoxide + Glutathione <=> Aflatoxin B1exo-8,9-epoxide-GSH
   note: natural substrates
   ids: 
-  [CysO sulfur-carrier protein]-thiocarboxylate-dependent cysteine synthase (EC 2.5.1.113): O-Phospho-L-serine + Thiocarboxy-[sulfur-carrier protein] <=> [Sulfur-carrier protein]-Gly-NH-CH2-C(O)-S-L-cysteine + Orthophosphate
   note: natural substrates, protein
   ids: 
- tRNAPhe (4-demethylwyosine37-C7) aminocarboxypropyltransferase (EC 2.5.1.114): S-Adenosyl-L-methionine + 4-Demethylwyosine in tRNA(Phe) <=> 5'-Methylthioadenosine + 7-[(3S)-3-Amino-3-carboxypropyl]-4-demethylwyosine in tRNA(Phe)
   note: natural substrates, nucleotide
   ids: 
- validamine 7-phosphate valienyltransferase (EC 2.5.1.135): Validamine 7-phosphate + NDP-1-epi-valienol <=> Validoxylamine A 7'-phosphate + NDP
   note: natural substrates
   ids: 
- validamine 7-phosphate valienyltransferase (EC 2.5.1.135): NDP-1-epi-valienol + 2-Amino-1,5-anhydro-2-deoxyglucitol <=> Salbostatin 6'-phosphate + NDP
   note: natural substrates
   ids: 
- glutathione transferase (EC 2.5.1.18): Hepatotoxins + Glutathione <=> R-S-Glutathione
   note: natural substrates, generic
   ids: 
-  (EC 2.5.1): 2-Acetamido-4-(D-alanylamino)-2,4,6-trideoxy-D-mannopyranose + Phosphoenolpyruvate + H2O <=> 5-N-Acetyl-7-N-(D-alanyl)-legionaminic acid + Orthophosphate
   note: natural substrates
   ids: 
-  (EC 2.5.1): sn-Glycerol 1-phosphate + all-trans-Heptaprenyl diphosphate <=> Heptaprenylglyceryl phosphate + Diphosphate
   note: natural substrates
   ids: 
-  (EC 2.5.1): Bergaptol + Geranyl diphosphate <=> Bergamottin + Diphosphate
   note: natural substrates
   ids: 
- tRNA-uridine aminocarboxypropyltransferase (EC 2.5.1.25): S-adenosyl-L-methionine + uridine47 in tRNAPhe = 3-[(3S)-3-amino-3-carboxypropyl]-uridine47 in tRNAPhe + S-methyl-5'-thioadenosine + H+
   note: natural substrates, nucleotide
   ids: MetaCyc 2.5.1.25-RXN
- galactose-6-sulfurylase (EC 2.5.1.5): porphyran = methylated agarose + sulfate + H+
   note: natural substrates
   ids: MetaCyc 2.5.1.5-RXN
- corrinoid adenosyltransferase (EC 2.5.1.17): ATP + cob(II)inamide + [reduced flavoprotein] = adenosylcobinamide + triphosphate + [oxidized flavoprotein]
   note: natural substrates, generic, protein
   ids: MetaCyc BTUR2-RXN
-  (EC 2.5.1): H+ + all-trans-octaprenyl diphosphate + 1,4-dihydroxy-6-naphthoate = demethylmenaquinol-8 + diphosphate + CO2
   note: natural substrates
   ids: MetaCyc RXN-10623
-  (EC 2.5.1): (2Z,6Z,10E)-tetraprenyl diphosphate + 3-methylbut-3-en-1-yl diphosphate = omega, mono-trans, poly-cis-pentaprenyl diphosphate + diphosphate
   note: natural substrates, generic, polymer
   ids: MetaCyc RXN-11018
-  (EC 2.5.1): omega, mono-trans, poly-cis-pentaprenyl diphosphate + 3-methylbut-3-en-1-yl diphosphate = omega, mono-trans, poly-cis-hexaprenyl diphosphate + diphosphate
   note: natural substrates, generic, polymer
   ids: MetaCyc RXN-11019
-  (EC 2.5.1): omega, mono-trans, poly-cis-hexaprenyl diphosphate + 3-methylbut-3-en-1-yl diphosphate = omega, mono-trans, poly-cis-heptaprenyl diphosphate + diphosphate
   note: natural substrates, generic, polymer
   ids: MetaCyc RXN-11020
-  (EC 2.5.1): omega, mono-trans, poly-cis-heptaprenyl diphosphate + 3-methylbut-3-en-1-yl diphosphate = omega, mono-trans, poly-cis-octaprenyl diphosphate + diphosphate
   note: natural substrates, generic, polymer
   ids: MetaCyc RXN-11021
- 1,4-dihydroxy-2-naphthoate polyprenyltransferase (EC 2.5.1.74): all-trans-polyisoprenyl diphosphate + 1,4-dihydroxy-2-naphthoate + H+ = 2-demethylmenaquinol + diphosphate + CO2
   note: natural substrates, generic, polymer
   ids: MetaCyc RXN-11047
- 4-hydroxybenzoate polyprenyltransferase (EC 2.5.1.39): polyisoprenyl diphosphate + 4-hydroxybenzoate = 4-hydroxy-3-polyprenylbenzoate + diphosphate
   note: natural substrates, generic, polymer
   ids: MetaCyc RXN-11368
- trans,polycis-polyprenyl diphosphate synthase [(2Z,6E)-farnesyl diphosphate specific] (EC 2.5.1.88): (2Z,6E)-farnesyl diphosphate + 3-methylbut-3-en-1-yl diphosphate = diphosphate + omega, mono-trans,deca-cis-dodecaprenyl diphosphate
   note: Highest activity with (2Z,6E)-farnesyl diphosphate as allylic substrate. Broad product specificity with the major product being dodecaprenyl diphosphate. Synthesises even C70 prenyl diphosphate as the maximum chain-length product |CITS: [19447338]|.; natural substrates
   ids: MetaCyc RXN-11487
- trans,polycis-polyprenyl diphosphate synthase [(2Z,6E)-farnesyl diphosphate specific] (EC 2.5.1.88): (2Z,6E)-farnesyl diphosphate + 3-methylbut-3-en-1-yl diphosphate = diphosphate + mono-trans, poly-cis-polyisoprenyl diphosphate
   note: natural substrates, generic, polymer
   ids: MetaCyc RXN-11962
- ditrans,polycis-polyprenyl diphosphate synthase [(2E,6E)-farnesyl diphosphate specific] (EC 2.5.1.87): (2E,6E)-farnesyl diphosphate + 3-methylbut-3-en-1-yl diphosphate = di-trans, poly-cis-polyisoprenyl diphosphate + diphosphate
   note: natural substrates, generic, polymer
   ids: MetaCyc RXN-11963
-  (EC 2.5.1): D-Man-beta-(1rarr4)-GlcA-beta-(1rarr2)-D-Man-alpha-(1rarr3)-D-Glc-beta-(1rarr4)-D-Glc-alpha-PP-Und + phosphoenolpyruvate = 4,6-CH3(COO-)C-D-Man-beta-(1rarr4)-GlcA-beta-(1rarr2)-D-Man-alpha-(1rarr3)-D-Glc-beta-(1rarr4)-D-Glc-alpha-1-diphospho-ditrans,octacis-undecaprenol + phosphate
   note: Involved in the biosynthesis of the polysaccharide xanthan. 30-40% of xanthan terminal mannose residues of xanthan have a 4,6-O-(1-carboxyethan-1,1-diyl) ketal group.; natural substrates
   ids: MetaCyc RXN-12324
- Rhizobium leguminosarum exopolysaccharide glucosyl ketal-pyruvate-transferase (EC 2.5.1.98): [beta-D-GlcA-(1rarr4)-2-O-Ac-beta-D-GlcA-(1rarr4)-beta-D-Glc-(1rarr4)-[3-O-3-O-(CH3CH(OH)CH2C(O))-4,6-CH3(COO-)C-beta-D-Gal-(1rarr4)-beta-D-Glc-(1rarr4)-beta-D-Glc-(1rarr4)-beta-D-Glc-(1rarr6)]-2(or3)-O-Ac-alpha-D-Glc-(1rarr6)]n + phosphoenolpyruvate = [beta-D-GlcA-(1rarr4)-2-O-Ac-beta-D-GlcA-(1rarr4)-beta-D-Glc-(1rarr4)-[3-O-3-O-(CH3CH(OH)CH2C(O))-4,6-CH3(COO-)C-beta-D-Gal-1rarr3)-4,6-CH3(COO-)C-beta-D-Glc-(1rarr4)-beta-D-Glc-(1rarr4)-beta-D-Glc-(1rarr6)]-2(or3)-O-Ac-alpha-D-Glc-(1rarr6)]n + phosphate
   note: natural substrates, polymer
   ids: MetaCyc RXN-12809
- adenosine tuberculosinyltransferase (EC 2.5.1.153): tuberculosinyl diphosphate + H2O = (13R)-isotuberculosinol + diphosphate
   note: natural substrates
   ids: MetaCyc RXN-14039
- trans,polycis-polyprenyl diphosphate synthase [(2Z,6E)-farnesyl diphosphate specific] (EC 2.5.1.88): (2Z,6Z)-farnesyl diphosphate + 3-methylbut-3-en-1-yl diphosphate = diphosphate + mono-trans, poly-cis-polyisoprenyl diphosphate
   note: natural substrates, generic, polymer
   ids: MetaCyc RXN-14176
-  (EC 2.5.1): fosfomycin + bacillithiol = bacillithiol-fosfomycin
   note: natural substrates
   ids: MetaCyc RXN-16037
-  (EC 2.5.1.bl): 3-(1-hydroxyethyl) chlorophyllide d + (2E,6E)-farnesyl diphosphate + H+ = bacteriochlorophyll d + diphosphate
   note: natural substrates
   ids: MetaCyc RXN-17451
-  (EC 2.5.1.bl): bacteriochlorophyllide e + (2E,6E)-farnesyl diphosphate + H+ = bacteriochlorophyll e + diphosphate
   note: natural substrates
   ids: MetaCyc RXN-17464
- protein farnesyltransferase (EC 2.5.1.58): protein that ends with a CaaX sequence + (2E,6E)-farnesyl diphosphate = farnesylated protein that ends with a CaaX sequence + diphosphate
   note: natural substrates, protein
   ids: MetaCyc RXN-17573
- lycopaoctaene synthase (EC 2.5.1.148): phytyl diphosphate + NADPH + H+ = (14E,18E)-lycopadiene + NADP+ + diphosphate
   note: natural substrates
   ids: MetaCyc RXN-19165
-  (EC 2.5.1.M17): prenyl diphosphate + hapalindole G = ambiguine A + diphosphate
   note: natural substrates
   ids: MetaCyc RXN-19276
- corrinoid adenosyltransferase (EC 2.5.1.17): ATP + cob(II)alamin + [reduced flavoprotein] = adenosylcobalamin + triphosphate + [oxidized flavoprotein]
   note: natural substrates, generic, protein
   ids: MetaCyc RXN-19335
- corrinoid adenosyltransferase EutT (EC 2.5.1.154): ATP + cob(II)alamin + [reduced flavoprotein] + H2O = adenosylcobalamin + diphosphate + phosphate + [oxidized flavoprotein] + H+
   note: natural substrates, generic, protein
   ids: MetaCyc RXN-19336
- corrinoid adenosyltransferase (EC 2.5.1.17): ATP + cob(II)yrinate a,c-diamide + [reduced flavoprotein] = adenosyl-cob(III)yrinate a,c-diamide + triphosphate + [oxidized flavoprotein]
   note: natural substrates, generic, protein
   ids: MetaCyc RXN-19339
-  (EC 2.5.1.M20): phosphoenolpyruvate + beta-Gal-(1rarr3)-alpha-Gal-(1rarr2)-[alpha-(1rarr6)-oligomannan] = 4,6-CH3(COO-)C-beta-Gal-(1rarr3)-alpha-Gal-(1rarr2)-[alpha-(1rarr6)-oligomannan] + phosphate
   note: natural substrates, generic, polymer
   ids: MetaCyc RXN-19356
- corrinoid adenosyltransferase (EC 2.5.1.17): ATP + cob(II)alamin-[CblC-CblD complex] + [reduced flavoprotein] + apo-[base-off/His-on B12-enzyme] + H+ = holo-[base-off/His-on B12-enzyme] + triphosphate + [oxidized flavoprotein] + [cyanocobalamin reductase CblC] + [cobalamin trafficking protein CblD]
   note: natural substrates, generic, protein
   ids: MetaCyc RXN-19368
- corrinoid adenosyltransferase (EC 2.5.1.17): ATP + cob(II)alamin-[CblC-CblD complex] + [reduced flavoprotein] + apo-methylmalonyl-CoA mutase + H+ = adenosylcobalamin-[methylmalonyl-CoA mutase] + triphosphate + [oxidized flavoprotein] + [cyanocobalamin reductase CblC] + [cobalamin trafficking protein CblD]
   note: natural substrates, generic, protein
   ids: MetaCyc RXN-19369